Organism: Homo sapiens

Regulation collected from pathway and interaction resources:
1. AR (Androgen receptor) regulates transcription of [this gene product] [HTRIdb; PMID 20610535]

Intercellular roles and location: intracellular

Target: GANC
Identifier: Q8TET4
Protein name: Neutral alpha-glucosidase C